Variant: EDA mutation
KEGG variant 1896v1, Homo sapiens
Type: Loss of function
Gene: EDA  ectodysplasin A

Variations
mutations; OmimVar: 300451

Networks
TNF signaling (nt06516)

Diseases
Tooth agenesis (H00625)
Hypohidrotic ectodermal dysplasia (H00651)

References
Han D et al. Novel EDA mutation resulting in X-linked non-syndromic hypodontia and the pattern of EDA-associated isolated tooth agenesis. Eur J Med Genet 51:536-46 (2008) doi:10.1016/j.ejmg.2008.06.002
Monreal AW et al. Mutations in the human homologue of mouse dl cause autosomal recessive and dominant hypohidrotic ectodermal dysplasia. Nat Genet 22:366-9 (1999) doi:10.1038/11937
